MNXR197832: geranyl-diphosphate diphosphate-lyase [cyclizing, (-)-endo-fenchol-forming]

Reaction: (2E)-geranyl diphosphate + H2O = diphosphate + (1S,2S,4R)-endo-fenchol
Mass and charge balanced.
EC numbers: 4.2.3.10 ((-)-endo-fenchol synthase)

The same reaction in each source database:
- KEGG R02004 (geranyl-diphosphate diphosphate-lyase [cyclizing, (-)-endo-fenchol-forming]): Geranyl diphosphate + H2O <=> (-)-endo-Fenchol + Diphosphate
- Rhea 20565: (2E)-geranyl diphosphate + H2O = (1S,2S,4R)-endo-fenchol + diphosphate
- ModelSEED rxn01467 (geranyl-diphosphate diphosphate-lyase [cyclizing, (-)-endo-fenchol-forming]; (-)-endo-fenchol cyclase; (-)-endo-fenchol synthase; R02004; geranyl pyrophosphate:(-)-endo-fenchol cyclase): H2O + Geranyldiphosphate = PPi + H+ + Fenchyl alcohol
